Causal activity model. Organism: Homo sapiens.

1. protein-membrane adaptor activity, enabled by ALG14 [PMID 16100110]
   input: ALG13 [PMID 16100110]
   occurs in: cytoplasmic side of endoplasmic reticulum membrane [PMID 16100110]
   part of: dolichol-linked oligosaccharide biosynthetic process [PMID 36200043]
   directly positively regulates (+) step 2 (ALG13 N-acetylglucosaminyldiphosphodolichol N-acetylglucosaminyltransferase activity)
2. N-acetylglucosaminyldiphosphodolichol N-acetylglucosaminyltransferase activity, enabled by ALG13 [PMID 36200043]
   occurs in: cytoplasmic side of endoplasmic reticulum membrane [PMID 16100110]
   output: N,N'-diacetylchitobiosyldiphosphonatodolichol(2-) [PMID 36200043]
   part of: dolichol-linked oligosaccharide biosynthetic process [PMID 22492991]
3. chitobiosyldiphosphodolichol beta-mannosyltransferase activity, enabled by ALG1 [PMID 14973778]
   N,N'-diacetylchitobiosyldiphosphonatodolichol(2-) => beta-D-mannosyldiacetylchitobiosyldiphosphodolichol(2-) [PMID 14973778]
   occurs in: cytoplasmic side of endoplasmic reticulum membrane [GO_REF:0000024]
   part of: dolichol-linked oligosaccharide biosynthetic process [PMID 14973778]
4. alpha-1,3-mannosyltransferase activity, enabled by ALG2 [PMID 35136180]
   beta-D-mannosyldiacetylchitobiosyldiphosphodolichol(2-) => alpha-D-Man-(1->3)-beta-D-Man-(1->4)-beta-D-GlcNAc-(1->4)-alpha-D-GlcNAc(PP-Dol)(2-) [PMID 35136180]
   occurs in: cytoplasmic side of endoplasmic reticulum membrane [PMID 35136180]
   part of: dolichol-linked oligosaccharide biosynthetic process [PMID 35136180]
5. GDP-Man:Man(2)GlcNAc(2)-PP-Dol alpha-1,6-mannosyltransferase activity, enabled by ALG2 [PMID 35136180]
   alpha-D-Man-(1->3)-beta-D-Man-(1->4)-beta-D-GlcNAc-(1->4)-alpha-D-GlcNAc(PP-Dol)(2-) => alpha-D-Man-(1->3)-[alpha-D-Man-(1->6)]-beta-D-Man-(1->4)-beta-D-GlcNAc-(1->4)-alpha-D-GlcNAc(PP-Dol)(2-) [PMID 35136180]
   occurs in: cytoplasmic side of endoplasmic reticulum membrane [PMID 35136180]
   part of: dolichol-linked oligosaccharide biosynthetic process [PMID 35136180]
6. GDP-Man:Man(3)GlcNAc(2)-PP-Dol alpha-1,2-mannosyltransferase activity, enabled by ALG11 [PMID 20080937]
   alpha-D-Man-(1->3)-[alpha-D-Man-(1->6)]-beta-D-Man-(1->4)-beta-D-GlcNAc-(1->4)-alpha-D-GlcNAc(PP-Dol)(2-) => alpha-D-Man-(1->2)-alpha-D-Man-(1->2)-alpha-D-Man-(1->3)-[alpha-D-Man-(1->6)]-beta-D-Man-(1->4)-beta-D-GlcNAc-(1->4)-alpha-D-GlcNAc(PP-Dol)(2-) [PMID 20080937]
   occurs in: endoplasmic reticulum membrane [PMID 20080937]
   part of: dolichol-linked oligosaccharide biosynthetic process [PMID 20080937]
7. dolichyl-phosphate beta-glucosyltransferase activity, enabled by ALG5 [PMID 10359825]
   occurs in: cytoplasmic side of endoplasmic reticulum membrane [PMID 10359825]
   output: dolichyl beta-D-glucosyl phosphate(1-) [PMID 10359825]
   part of: dolichol-linked oligosaccharide biosynthetic process [PMID 10359825]
8. UDP-N-acetylglucosamine-dolichyl-phosphate N-acetylglucosaminephosphotransferase activity, enabled by DPAGT1 [PMID 29459785]
   occurs in: endoplasmic reticulum membrane [GO_REF:0000024]
   output: N-acetyl-D-glucosaminyldiphosphodolichol(2-) [PMID 29459785]
   part of: dolichol-linked oligosaccharide biosynthetic process [PMID 29459785]
9. dol-P-Man:Man(5)GlcNAc(2)-PP-Dol alpha-1,3-mannosyltransferase activity, enabled by ALG3 [PMID 10581255]
   alpha-D-Man-(1->2)-alpha-D-Man-(1->2)-alpha-D-Man-(1->3)-[alpha-D-Man-(1->6)]-beta-D-Man-(1->4)-beta-D-GlcNAc-(1->4)-alpha-D-GlcNAc(PP-Dol)(2-) + N-acetyl-D-glucosaminyldiphosphodolichol(2-) => alpha-D-Man-(1->2)-alpha-D-Man-(1->2)-alpha-D-Man-(1->3)-[alpha-D-Man-(1->3)-alpha-D-Man-(1->6)]-beta-D-Man-(1->4)-beta-D-GlcNAc-(1->4)-alpha-D-GlcNAc(PP-Dol)(2-) [PMID 10581255, PMID 15148656]
   occurs in: lumenal side of endoplasmic reticulum membrane [PMID 10581255]
   part of: dolichol-linked oligosaccharide biosynthetic process [PMID 10581255]
10. dol-P-Man:Man(6)GlcNAc(2)-PP-Dol alpha-1,2-mannosyltransferase activity, enabled by ALG9 [PMID 15148656]
   N-acetyl-D-glucosaminyldiphosphodolichol(2-) + alpha-D-Man-(1->2)-alpha-D-Man-(1->2)-alpha-D-Man-(1->3)-[alpha-D-Man-(1->3)-alpha-D-Man-(1->6)]-beta-D-Man-(1->4)-beta-D-GlcNAc-(1->4)-alpha-D-GlcNAc(PP-Dol)(2-) => alpha-D-Man-(1->2)-alpha-D-Man-(1->2)-alpha-D-Man-(1->3)-[alpha-D-Man-(1->2)-alpha-D-Man-(1->3)-alpha-D-Man-(1->6)]-beta-D-Man-(1->4)-beta-D-GlcNAc-(1->4)-alpha-D-GlcNAc(PP-Dol)(2-) [PMID 15148656]
   occurs in: lumenal side of endoplasmic reticulum membrane [PMID 15148656]
   part of: dolichol-linked oligosaccharide biosynthetic process [PMID 15148656]
11. dol-P-Man:Man(7)GlcNAc(2)-PP-Dol alpha-1,6-mannosyltransferase activity, enabled by ALG12 [PMID 11983712]
   N-acetyl-D-glucosaminyldiphosphodolichol(2-) + alpha-D-Man-(1->2)-alpha-D-Man-(1->2)-alpha-D-Man-(1->3)-[alpha-D-Man-(1->2)-alpha-D-Man-(1->3)-alpha-D-Man-(1->6)]-beta-D-Man-(1->4)-beta-D-GlcNAc-(1->4)-alpha-D-GlcNAc(PP-Dol)(2-) => alpha-D-Man-(1->2)-alpha-D-Man-(1->2)-alpha-D-Man-(1->3)-[alpha-D-Man-(1->2)-alpha-D-Man-(1->3)-[alpha-D-Man-(1->6)]-alpha-D-Man-(1->6)]-beta-D-Man-(1->4)-beta-D-GlcNAc-(1->4)-alpha-D-GlcNAc(PP-Dol)(2-) [PMID 11983712, PMID 15148656]
   occurs in: lumenal side of endoplasmic reticulum membrane [PMID 12217961]
   part of: dolichol-linked oligosaccharide biosynthetic process [PMID 11983712]
12. dol-P-Man:Man(8)GlcNAc(2)-PP-Dol alpha-1,2-mannosyltransferase activity, enabled by ALG9 [PMID 15945070]
   N-acetyl-D-glucosaminyldiphosphodolichol(2-) + alpha-D-Man-(1->2)-alpha-D-Man-(1->2)-alpha-D-Man-(1->3)-[alpha-D-Man-(1->2)-alpha-D-Man-(1->3)-[alpha-D-Man-(1->6)]-alpha-D-Man-(1->6)]-beta-D-Man-(1->4)-beta-D-GlcNAc-(1->4)-alpha-D-GlcNAc(PP-Dol)(2-) => alpha-D-Man-(1->2)-alpha-D-Man-(1->2)-alpha-D-Man-(1->3)-[alpha-D-Man-(1->2)-alpha-D-Man-(1->3)-[alpha-D-Man-(1->2)-alpha-D-Man-(1->6)]-alpha-D-Man-(1->6)]-beta-D-Man-(1->4)-beta-D-GlcNAc-(1->4)-alpha-D-GlcNAc(PP-Dol)(2-) [PMID 15148656, PMID 15945070]
   occurs in: lumenal side of endoplasmic reticulum membrane [PMID 15148656]
   part of: dolichol-linked oligosaccharide biosynthetic process [PMID 15945070]
13. dolichyl pyrophosphate Man9GlcNAc2 alpha-1,3-glucosyltransferase activity, enabled by ALG6 [PMID 25792706]
   dolichyl beta-D-glucosyl phosphate(1-) + alpha-D-Man-(1->2)-alpha-D-Man-(1->2)-alpha-D-Man-(1->3)-[alpha-D-Man-(1->2)-alpha-D-Man-(1->3)-[alpha-D-Man-(1->2)-alpha-D-Man-(1->6)]-alpha-D-Man-(1->6)]-beta-D-Man-(1->4)-beta-D-GlcNAc-(1->4)-alpha-D-GlcNAc(PP-Dol)(2-) => alpha-D-Glc-(1->3)-alpha-D-Man-(1->2)-alpha-D-Man-(1->2)-alpha-D-Man-(1->3)-[alpha-D-Man-(1->2)-alpha-D-Man-(1->3)-[alpha-D-Man-(1->2)-alpha-D-Man-(1->6)]-alpha-D-Man-(1->6)]-beta-D-Man-(1->4)-beta-D-GlcNAc-(1->4)-alpha-D-GlcNAc(PP-Dol)(2-) [PMID 25792706]
   occurs in: lumenal side of endoplasmic reticulum membrane [PMID 10359825]
   part of: dolichol-linked oligosaccharide biosynthetic process [PMID 25792706]
14. dolichyl pyrophosphate Glc1Man9GlcNAc2 alpha-1,3-glucosyltransferase activity, enabled by ALG8 [PMID 12480927]
   dolichyl beta-D-glucosyl phosphate(1-) + alpha-D-Glc-(1->3)-alpha-D-Man-(1->2)-alpha-D-Man-(1->2)-alpha-D-Man-(1->3)-[alpha-D-Man-(1->2)-alpha-D-Man-(1->3)-[alpha-D-Man-(1->2)-alpha-D-Man-(1->6)]-alpha-D-Man-(1->6)]-beta-D-Man-(1->4)-beta-D-GlcNAc-(1->4)-alpha-D-GlcNAc(PP-Dol)(2-) => alpha-D-Glc-(1->3)-alpha-D-Glc-(1->3)-alpha-D-Man-(1->2)-alpha-D-Man-(1->2)-alpha-D-Man-(1->3)-[alpha-D-Man-(1->2)-alpha-D-Man-(1->3)-[alpha-D-Man-(1->2)-alpha-D-Man-(1->6)]-alpha-D-Man-(1->6)]-beta-D-Man-(1->4)-beta-D-GlcNAc-(1->4)-alpha-D-GlcNAc(PP-Dol)(2-) [PMID 12480927, PMID 25792706]
   occurs in: lumenal side of endoplasmic reticulum membrane [PMID 15235028]
   part of: dolichol-linked oligosaccharide biosynthetic process [PMID 12480927]
15. dolichyl pyrophosphate Glc2Man9GlcNAc2 alpha-1,2-glucosyltransferase activity, enabled by ALG10B [PMID 20950623]
   input: dolichyl beta-D-glucosyl phosphate(1-) [PMID 25792706]; alpha-D-Glc-(1->3)-alpha-D-Glc-(1->3)-alpha-D-Man-(1->2)-alpha-D-Man-(1->2)-alpha-D-Man-(1->3)-[alpha-D-Man-(1->2)-alpha-D-Man-(1->3)-[alpha-D-Man-(1->2)-alpha-D-Man-(1->6)]-alpha-D-Man-(1->6)]-beta-D-Man-(1->4)-beta-D-GlcNAc-(1->4)-alpha-D-GlcNAc(PP-Dol)(2-) [PMID 20950623]
   occurs in: lumenal side of endoplasmic reticulum membrane [PMID 20950623]
   part of: dolichol-linked oligosaccharide biosynthetic process [PMID 20950623]

Gene products: ALG1, ALG10B, ALG11, ALG12, ALG13, ALG14, ALG2, ALG3, ALG5, ALG6, ALG8, ALG9, DPAGT1

Model: Dolichol-linked oligosaccharides biosynthetic pathway (Human)